Dichlorvos
Bombyx mori, Comparative Toxicogenomics Database, MeSH D004006

Effects on cell and tissue processes:
- Dichlorvos results in increased apoptotic process, in Brain (PMID 34896704)
